Cephalexin
KEGG drug group DG00548
Also called: Cefalexin

## Class
  Antibacterial
  DG01710  beta-Lactam antibiotic
  DG01714  Cephalosporin skeleton group
  DG01488  Cephem
  DG01774  First-generation cephalosporin

## Members
  D00263  Cefalexin (JP19)  <JP>
  D00906  Cephalexin (USP)  <US>
  D03438  Cephalexin hydrochloride (USP)

## Comment
  ATC code: J01DB01
